Saccharomyces cerevisiae S288C: enzymatic reactions outside pathways, EC 2.1

Source: YeastPathways

Reactions:
- S-adenosyl-L-methionine + adenine645 in 25S rRNA => N1-methyladenine645 in 25S rRNA + S-adenosyl-L-homocysteine + H+ (EC 2.1.1.287; RXN-14550)
   enzyme: 25S rRNA (adenine645-N1)-methyltransferase, encoded by RRP8 (YDR083W)
- S-adenosyl-L-methionine + adenine2142 in 25S rRNA => N1-methyladenine2142 in 25S rRNA + S-adenosyl-L-homocysteine + H+ (EC 2.1.1.286; RXN-14549)
   enzyme: 25S rRNA (adenine2142-N1)-methyltransferase, encoded by YBR141C
- S-adenosyl-L-methionine + 7-(2-hydroxy-3-amino-3-carboxypropyl)-wyosine37 in tRNAPhe => 7-[4-methoxy-(2-hydroxy-3-amino-3-carboxypropyl)]-wyosine37 in tRNAPhe + S-adenosyl-L-homocysteine (EC 2.1.1.290; RXN-14539)
   enzyme: 7-(2-hydroxy-3-amino-3-carboxypropyl)-wyosine carboxycarbonylase, encoded by TYW4 (YOL141W)
- S-adenosyl-L-methionine + 7-[(3S)-(3-amino-3-carboxypropyl)]-wyosine37 in tRNAPhe => 7-[(3S)-4-methoxy-(3-amino-3-carboxypropyl)]-wyosine37 in tRNAPhe + S-adenosyl-L-homocysteine (EC 2.1.1.290; RXN-14528)
   enzyme: 7-(3-amino-3-carboxypropyl)-wyosine methyltransferase, encoded by TYW4 (YOL141W); evidence: experimental, PMID 16642040, 19287006
- S-adenosyl-L-methionine + 7-[(3S)-3-amino-3-carboxypropyl]-4-demethylwyosine37 in tRNAPhe => S-adenosyl-L-homocysteine + 7-[(3S)-(3-amino-3-carboxypropyl)]-wyosine37 in tRNAPhe + H+ (EC 2.1.1.282; RXN-14519)
   enzyme: tRNAPhe[7-[(3S)-(3-amino-3-carboxypropyl)-4-demethyl]wyosine-N4]-methyltransferase, encoded by TYW3 (YGL050W); evidence: experimental, PMID 16642040
- S-adenosyl-L-methionine + guanine37 in tRNAPhe => an N1-methylguanine37 in tRNAPhe + S-adenosyl-L-homocysteine + H+ (EC 2.1.1.228; RXN-14517)
   enzyme: tRNAPhe (guanine37-N1)-methyltransferase, encoded by TRM5 (YHR070W); evidence: experimental, PMID 11226173, 17652090
- S-adenosyl-L-methionine + a 18S rRNA pseudouridine => S-adenosyl-L-homocysteine + an 18S rRNA N1-methylpseudouridine + H+ (EC 2.1.1.260; RXN-13327)
   enzyme: 18S rRNA pseudouridine methyltransferase, gene not recorded; evidence: experimental, PMID 20972225
- acetyl-CoA + a [carboxyl-carrier protein dimer]-N6-carboxybiotinyl-L-lysine => malonyl-CoA + a [biotin carboxyl-carrier-protein dimer]-N6-biotinyl-L-lysine (EC 2.1.3.15; RXN0-5055)
   enzyme: acetyl-CoA carboxylase subunit, encoded by ACC1 (YNR016C)
   enzyme: acetyl-coenzyme A carboxylase subunit, encoded by HFA1 (YMR207C)
- seleno-L-homocysteine + 5-methyltetrahydropteroyl tri-L-glutamate => seleno-L-methionine + tetrahydropteroyl tri-L-glutamate (EC 2.1.1.14; RXN-12730)
   enzyme: 5-methyltetrahydropteroyltriglutamate-homocysteine S-methyltransferase, encoded by MET6 (YER091C)
- S-adenosyl-L-methionine + an adenosine4 in tRNAHis => S-adenosyl-L-homocysteine + a 2'-O-methyladenosine4 in tRNAHis + H+ (EC 2.1.1.225; RXN-12479)
   enzyme: adenosine4 in tRNAHis 2'-O-methyltransferase, encoded by TRM13 (YOL125W); evidence: experimental, PMID 17242307
- S-adenosyl-L-methionine + a cytidine4 in tRNAGly => S-adenosyl-L-homocysteine + a 2'-O-methylcytidine4 in tRNAGly (GCC) + H+ (EC 2.1.1.225; RXN-12478)
   enzyme: cytidine4 in tRNAGly(GCC) 2'-O-methyltransferase, encoded by TRM13 (YOL125W); evidence: experimental, PMID 17242307
- S-adenosyl-L-methionine + a cytidine4 in tRNAPro => S-adenosyl-L-homocysteine + a 2'-O-methylcytidine4 in tRNAPro + H+ (EC 2.1.1.225; RXN-12477)
   enzyme: cytidine4 in tRNAPro 2'-O-methyltransferase, encoded by TRM13 (YOL125W); evidence: experimental, PMID 17242307
- S-adenosyl-L-methionine + an adenine58 in tRNA => S-adenosyl-L-homocysteine + an N1-methyladenine58 in tRNA + H+ (EC 2.1.1.220; RXN-12466)
   enzyme: tRNA (adenine58-N1)-methyltransferase, encoded by GCD10 (YNL062C) + GCD14 (YJL125C); Km S-adenosyl-L-methionine 5 µM, an adenine58 in tRNA 0.0025 µM; evidence: experimental, PMID 9851972, 10779558
- S-adenosyl-L-methionine + a carboxymethyluridine34 in tRNA => a 5-(2-methoxy-2-oxoethyl)uridine34 in tRNA + S-adenosyl-L-homocysteine (EC 2.1.1.229; RXN-12461)
   enzyme: tRNA (carboxymethyluridine34-5-O)-methyltransferase, gene not recorded (protein CPX-1052); evidence: experimental, PMID 14645538
- S-adenosyl-L-methionine + a guanine9 in tRNA => an N1-methylguanine9 in tRNA + S-adenosyl-L-homocysteine + H+ (EC 2.1.1.221; RXN-12459)
   enzyme: tRNA (guanine9-N1)-methyltransferase, encoded by TRM10 (YOL093W); evidence: experimental, PMID 12702816
- S-adenosyl-L-methionine + a guanine37 in tRNA => an N1-methylguanine37 in tRNA + S-adenosyl-L-homocysteine + H+ (EC 2.1.1.228; RXN-12458)
   enzyme: tRNA (guanine37-N1)-methyltransferase, encoded by TRM5 (YHR070W); evidence: experimental, PMID 17652090
- S-adenosyl-L-methionine + an N2-methylguanine26 in tRNA => S-adenosyl-L-homocysteine + an N2dimethylguanine26 in tRNA + H+ (EC 2.1.1.216; RXN-12376)
   enzyme: tRNA (N2-methylguanine26-N2)-methyltransferase, encoded by TRM1 (YDR120C); evidence: experimental, PMID 9801306
- S-adenosyl-L-methionine + a guanine26 in tRNA => an N2-methylguanine26 in tRNA + S-adenosyl-L-homocysteine + H+ (EC 2.1.1.216; RXN-12375)
   enzyme: tRNA (guanine26-N2)-methyltransferase, encoded by TRM1 (YDR120C); evidence: experimental, PMID 9801306
- S-adenosyl-L-methionine + a guanine10 in tRNA => an N2-methylguanine10 in tRNA + S-adenosyl-L-homocysteine + H+ (EC 2.1.1.214; RXN-12374)
   enzyme: tRNA (guanine10-N2)-monomethyltransferase, encoded by TRM112 (YNR046W) + TRM11 (YOL124C); evidence: experimental, PMID 15899842
- S-adenosyl-L-methionine + a uridine44 in tRNAser => a 2'-O-methyluridine44  in tRNAser + S-adenosyl-L-homocysteine + H+ (EC 2.1.1.211; RXN-12368)
   enzyme: tRNASer (uridine44-2′-O)-methyltransferase, encoded by TRM44 (YPL030W); evidence: experimental, PMID 18025252
- S-adenosyl-L-methionine + a [phosphatase 2A protein] C-terminal L-leucine => S-adenosyl-L-homocysteine + a [phosphatase 2A protein] C-terminal L-leucine methyl ester (EC 2.1.1.233; RXN-12317)
   enzyme: leucine carboxy methyltransferase, encoded by PPM1 (YDR435C)
- S-adenosyl-L-methionine + a guanosine34 in tRNA => a 2'-O-methylguanosine34 in tRNA + S-adenosyl-L-homocysteine + H+ (EC 2.1.1.205; RXN-11868)
   enzyme: tRNA (cytidine32/guanosine34-2'-O)-methyltransferase, encoded by TRM7 (YBR061C); evidence: experimental, PMID 11927565
- S-adenosyl-L-methionine + a cytosine49 in tRNA => S-adenosyl-L-homocysteine + a 5-methylcytosine49 in tRNA + H+ (EC 2.1.1.202; RXN-11859)
   enzyme: tRNA (cytosine49-C5)-methyltransferase, encoded by TRM4 (YBL024W); evidence: experimental, PMID 10445884
- S-adenosyl-L-methionine + a cytosine48 in tRNA => S-adenosyl-L-homocysteine + a 5-methylcytosine48 in tRNA + H+ (EC 2.1.1.202; RXN-11858)
   enzyme: tRNA (cytosine48-C5)-methyltransferase, encoded by TRM4 (YBL024W); evidence: experimental, PMID 10445884
- S-adenosyl-L-methionine + a cytosine40 in tRNA precursor => S-adenosyl-L-homocysteine + a 5 methylcytosine40 in tRNA precursor + H+ (EC 2.1.1.202; RXN-11857)
   enzyme: tRNA (cytosine40-C5)-methyltransferase, encoded by TRM4 (YBL024W); evidence: experimental, PMID 10445884
- S-adenosyl-L-methionine + a cytosine34 in tRNA precursor => S-adenosyl-L-homocysteine + a 5 methylcytosine34 in tRNA precursor + H+ (EC 2.1.1.203, 2.1.1.202; RXN-11856)
   enzyme: tRNA (cytosine34-C5)-methyltransferase, encoded by TRM4 (YBL024W); evidence: experimental, PMID 10445884
- S-adenosyl-L-methionine + a guanosine2922 in 27S pre-rRNA => a 2-O-methylguanosine2922 in 27S pre-rRNA + S-adenosyl-L-homocysteine + H+ (EC 2.1.1.167; RXN-11581)
   enzyme: 27S pre-rRNA (guanosine2922-2'-O)-methyltransferase, encoded by SPB1 (YCL054W)
- S-adenosyl-L-methionine + a uridine2791 in 21S rRNA => S-adenosyl-L-homocysteine + a 2'-O-methyluridine2791 in 21S rRNA + H+ (EC 2.1.1.168; RXN-11580)
   enzyme: 21S rRNA (uridine2791-2'-O) methyltransferase, encoded by MRM2 (YGL136C)
- S-adenosyl-L-methionine + a [protein]-α-L-glutamate => S-adenosyl-L-homocysteine + a [protein]-L-glutamate-O5-methyl-ester (EC 2.1.1.80; CHER-RXN)
   enzyme: tRNA methyltransferase, encoded by TYW4 (YOL141W)
- a [protein]-L-cysteine + an O6-methylguanine in DNA => a [protein]-S-methyl-L-cysteine + a guanine in DNA (EC 2.1.1.63; 2.1.1.63-RXN)
   enzyme: O-6-MethylGuanine-DNA methylTransferase, encoded by MGT1 (YDL200C)
- S-adenosyl-L-methionine + a uracil54 in tRNA => a 5-methyluracil54 in tRNA + S-adenosyl-L-homocysteine + H+ (EC 2.1.1.35; TRNA-URACIL-5--METHYLTRANSFERASE-RXN)
   enzyme: Transfer RNA Methyltransferase, encoded by TRM2 (YKR056W)
- S-adenosyl-L-methionine + a guanine46 in tRNA => an N7-methylguanine46 in tRNA + S-adenosyl-L-homocysteine (EC 2.1.1.33; TRNA-GUANINE-N7--METHYLTRANSFERASE-RXN)
   enzyme: Transfer RNA methyltransferase, gene not recorded (protein CPX-1632)
- S-adenosyl-L-methionine + nicotinamide => S-adenosyl-L-homocysteine + 1-methylnicotinamide (EC 2.1.1.1; NICOTINAMIDE-N-METHYLTRANSFERASE-RXN)
   enzyme: Nicotinamide N-methylTransferase, encoded by NNT1 (YLR285W)
- S-adenosyl-L-methionine + a 5'-(5'-triphosphoguanosine)-(nucleotide)-[mRNA] => S-adenosyl-L-homocysteine + a 5'-(N7-methyl 5'-triphosphoguanosine)-(ribonucleotide)-[mRNA] (EC 2.1.1.56; MRNA-GUANINE-N7--METHYLTRANSFERASE-RXN)
   enzyme: mRNA (guanine-N7)-methyltransferase, encoded by ABD1 (YBR236C); Km S-adenosyl-L-methionine 2 µM; evidence: experimental, PMID 7623811
- L-homocysteine + S-methyl-L-methionine => 2 L-methionine + H+ (EC 2.1.1.10; MMUM-RXN)
   enzyme: AdoMet-homocysteine methyltransferase, encoded by SAM4 (YPL273W)
   enzyme: S-Methylmethionine Homocysteine methylTransferase, encoded by MHT1 (YLL062C)
- an N10-formyltetrahydrofolate + an L-methionyl-[initiator tRNAMet] => a tetrahydrofolate + an N-formyl-L-methionyl-[initiator tRNAmet] + H+ (EC 2.1.2.9; METHIONYL-TRNA-FORMYLTRANSFERASE-RXN)
   enzyme: methionyl-tRNA formyltransferase, encoded by FMT1 (YBL013W); evidence: experimental, PMID 5277072
- S-adenosyl-L-methionine + (2R,3S)-3-isopropylmalate => (2S,3R)-3-hydroxy-2-isopropyl-4-methoxy-4-oxobutanoate + S-adenosyl-L-homocysteine (EC 2.1.1.145; RXN3O-9965)
   enzyme: (2R,3S)-3-isopropylmalate 4-methyltransferase, encoded by TMT1 (YER175C); Km (2R,3S)-3-isopropylmalate 127 µM; evidence: experimental, PMID 15147181
- S-adenosyl-L-methionine + L-homocysteine => L-methionine + S-adenosyl-L-homocysteine + H+ (EC 2.1.1.10; HOMOCYSTEINE-S-METHYLTRANSFERASE-RXN)
   enzyme: S-Methylmethionine Homocysteine methylTransferase, encoded by MHT1 (YLL062C)
   enzyme: S-adenosylmethionine-homocysteine S-methyltransferase, encoded by SAM4 (YPL273W)
- S-adenosyl-L-methionine + cycloartenol => H+ + S-adenosyl-L-homocysteine + 24-methylenecycloartanol (EC 2.1.1.41; RXN-4021)
   enzyme: sterol 24-C-methyltransferase, encoded by ERG6 (YML008C)
- S-adenosyl-L-methionine + 3-all trans-hexaprenyl-4,5-dihydroxybenzoate => H+ + S-adenosyl-L-homocysteine + 3-all trans-hexaprenyl-4-hydroxy-5-methoxybenzoate (EC 2.1.1.114; RXN-20172)
   enzyme: S-adenosyl-L-methionine:3-hexaprenyl-4,5-dihydroxybenzoate O-methyltransferase, encoded by COQ3 (YOL096C); evidence: experimental, PMID 1885593
- S-adenosyl-L-methionine + a [cytochrome c]-L-lysine => a [cytochrome c]-N6-methyl-L-lysine + S-adenosyl-L-homocysteine + H+ (EC 2.1.1.59; 2.1.1.59-RXN)
   enzyme: [cytochrome c]-lysine N-methyltransferase, encoded by CTM1 (YHR109W)
- S-adenosyl-L-methionine + a guanosine18 in tRNA => a 2'-O-methylguanosine18 in tRNA + S-adenosyl-L-homocysteine + H+ (EC 2.1.1.34; 2.1.1.34-RXN)
   enzyme: tRna ribose methylase, encoded by TRM3 (YDL112W)
- S-adenosyl-L-methionine + an adenine in mRNA => S-adenosyl-L-homocysteine + an N6-methyladenine in mRNA + H+ (EC 2.1.1.348; RXN-19346)
   enzyme: mRNA m6A methyltransferase, gene not recorded (protein CPX-3211)
- S-adenosyl-L-methionine + trans-aconitate => (E)-2-(methoxycarbonylmethyl)butenedioate + S-adenosyl-L-homocysteine (EC 2.1.1.145; 2.1.1.145-RXN)
   enzyme: trans-aconitate 3-methyltransferase, encoded by TMT1 (YER175C); Km trans-aconitate 53 µM; evidence: experimental, PMID 11695919, 15147181
- S-adenosyl-L-methionine + [histone]-L-arginine => S-adenosyl-L-homocysteine + [histone]-Nω-methyl-arginine + 2 H+ (EC 2.1.1.321; 2.1.1.125-RXN)
   enzyme: protein arginine N-methyltransferase, encoded by HSL7 (YBR133C)
- S-adenosyl-L-methionine + a [protein] C-terminal S-farnesyl-L-cysteine => a [protein] C-terminal S-farnesyl-L-cysteine methyl ester + S-adenosyl-L-homocysteine (EC 2.1.1.100; 2.1.1.100-RXN)
   enzyme: STErile, encoded by STE14 (YDR410C)
- 3 S-adenosyl-L-methionine + a [histone H3]-L-lysine-79 => 3 S-adenosyl-L-homocysteine + a [histone H3] N6,N6,N6-trimethyl-L-lysine-79 + 3 H+ (EC 2.1.1.360; RXN-20620)
   enzyme: histone H3 lysine-79 N-trimethyltransferase, encoded by DOT1 (YDR440W)
- 3 S-adenosyl-L-methionine + a [histone H3]-L-lysine-36 => 3 S-adenosyl-L-homocysteine + a [histone H3] N6,N6,N6-trimethyl-L-lysine-36 + 3 H+ (EC 2.1.1.359; RXN-20619)
   enzyme: histone H3 lysine-36 N-trimethyltransferase, encoded by SET2 (YJL168C)
- 3 S-adenosyl-L-methionine + a [histone H3]-L-lysine-4 => 3 S-adenosyl-L-homocysteine + a [histone H3] N6,N6,N6-trimethyl-L-lysine-4 + 3 H+ (EC 2.1.1.354; RXN-20616)
   enzyme: histone H3 lysine-4 N-trimethyltransferase, gene not recorded (protein CPX-1039)
- S-adenosyl-L-methionine + a [protein]-L-arginine => S-adenosyl-L-homocysteine + [protein]-N5-methyl-L-arginine + H+ (EC 2.1.1.322; RXN-16890)
   enzyme: arginine N5 methyltransferase, encoded by RMT2 (YDR465C); evidence: experimental, PMID 9873020
- S-adenosyl-L-methionine + a [protein]-L-arginine <=> S-adenosyl-L-homocysteine + a [protein]-Nω-methyl-L-arginine + H+ (EC 2.1.1.321; RXN-16889)
   enzyme: protein-arginine omega-N methyltransferase, encoded by HMT1 (YBR034C)
- S-adenosyl-L-methionine + a uracil2634 in 25S rRNA => S-adenosyl-L-homocysteine + an N3-methyluracil2634 in 25S rRNA + H+ (EC 2.1.1.313; RXN-15846)
   enzyme: 25S rRNA (uracil2634-N3)-methyltransferase, encoded by BMT5 (YIL096C)
- S-adenosyl-L-methionine + a uracil2843 in 25S rRNA => S-adenosyl-L-homocysteine + an N3-methyluracil2843 in 25S rRNA + H+ (EC 2.1.1.312; RXN-15845)
   enzyme: 25S rRNA (uracil2843-N3)-methyltransferase, encoded by BMT6 (YLR063W)
- S-adenosyl-L-methionine + a cytosine2278 in 25S rRNA => S-adenosyl-L-homocysteine + a 5-methylcytosine2278 in 25S rRNA + H+ (EC 2.1.1.311; RXN-15844)
   enzyme: 25S rRNA (cytosine2278-C5)-methyltransferase, encoded by RCM1 (YNL022C)
- S-adenosyl-L-methionine + a cytosine2870 in 25S rRNA => S-adenosyl-L-homocysteine + a 5-methylcytosine2870 in 25S rRNA + H+ (EC 2.1.1.310; RXN-15843)
   enzyme: 25S rRNA (cytosine2870-C5)-methyltransferase, encoded by NOP2 (YNL061W)
- S-adenosyl-L-methionine + a guanine1575 in 18S tRNA => S-adenosyl-L-homocysteine + an N7-methylguanine1575 in 18S rRNA (EC 2.1.1.309; RXN-15842)
   enzyme: 18S rRNA (guanine1575-N7)-methyltransferase, gene not recorded
- 4 S-adenosyl-L-methionine + a 2-[(3S)-3-amino-3-carboxypropyl]-L-histidine-[translation elongation factor 2] => a diphthine methyl ester-[translation elongation factor 2] + 4 S-adenosyl-L-homocysteine + 3 H+ (EC 2.1.1.314; RXN-15775)
   enzyme: diphthine synthase, encoded by DPH5 (YLR172C); evidence: experimental, PMID 1508200, 3042777
- 5,10-methylene-tetrahydromethanopterin + 3-methyl-2-oxobutanoate + H2O <=> 2-dehydropantoate + tetrahydromethanopterin (EC 2.1.2.11; RXN-15635)
   enzyme: 3-methyl-2-oxobutanoate hydroxymethyltransferase, encoded by ECM31 (YBR176W)
- 2 S-adenosyl-L-methionine + a guanine26 in tRNA => an N2dimethylguanine26 in tRNA + 2 S-adenosyl-L-homocysteine + 2 H+ (EC 2.1.1.216; RXN-12377)
   enzyme: tRNA (guanine26-N2)-dimethyltransferase, encoded by TRM1 (YDR120C); evidence: experimental, PMID 9801306
- S-adenosyl-L-methionine + a [release factor]-L-glutamine => a [release factor]-N5-methyl-L-glutamine + S-adenosyl-L-homocysteine + H+ (EC 2.1.1.297; RXN-14992)
   enzyme: peptide chain release factor N5-glutamine methyltransferase, gene not recorded
